Pathway figure: TCA Cycle Replenishing Pathways in Photosynthetic Purple Non-Sulfur Bacteria Growing with Acetate
Paper: TCA Cycle Replenishing Pathways in Photosynthetic Purple Non-Sulfur Bacteria Growing with Acetate. Ekaterina Petushkova, et al. Life (Basel). 2021 Jul;11(7):711. PMC8307300, F4

Caption: Methylaspartate cycle. The scheme was constructed on the basis of the KEGG Pathway database and []: reaction of TCA cycle 1–4, 16–19; the key reactions of the anaplerotic pathways are shown in red 5–12 (5—glutamate dehydrogenase; 6—methylaspartate mutase; 7—methylaspartate ammonia-lyase 8—succinyl-CoA:mesaconate CoA transferase; 9—2-methylfumaryl-CoA hydratase; 10—malyl-CoA/(S)-citramalyl-CoA lyase; 11—malyl-CoA/(S)-citramalyl-CoA lyase; 12—(3S)-malyl-CoA thioesterase); reaction of methylmalonyl-CoA pathway (13—propionyl-CoA carboxylase; 14—methylmalonyl-CoA/ethylmalonyl-CoA epimerase; 15—methylmalonyl-CoA mutase).
